# cyclic GMP-AMP synthase
KEGG ortholog K17834
Symbol: CGAS, MB21D1
EC: 2.7.7.86

## Pathways
  Cytosolic DNA-sensing pathway (map04623)
  Shigellosis (map05131)
  Human cytomegalovirus infection (map05163)
  Herpes simplex virus 1 infection (map05168)
  Human immunodeficiency virus 1 infection (map05170)
  Coronavirus disease - COVID-19 (map05171)

## Functional classification
  Enzymes > 2. Transferases > 2.7  Transferring phosphorus-containing groups > 2.7.7  Nucleotidyltransferases > 2.7.7.86  cyclic GMP-AMP synthase

## Genes in model organisms
  Homo sapiens (human): CGAS
  Mus musculus (house mouse): Cgas
  Rattus norvegicus (rat): Cgas
  Danio rerio (zebrafish): 100536487, cgasa

## Cross-references
  GO: 0061501

## References
  Sun L et al. Cyclic GMP-AMP synthase is a cytosolic DNA sensor that activates the type I interferon pathway. Science 339:786-91 (2013) doi:10.1126/science.1232458
